NAD(+) biosynthesis in Escherichia coli (strain SMS-3-5 / SECEC)

Class: Cofactor biosynthesis

Sub-pathway: nicotinate D-ribonucleotide from nicotinate
Step 1 of 1: Nicotinate phosphoribosyltransferase, gene pncB (EcSMS35_2189), UniProt B1LJT2, EC 6.3.4.21
  5-phospho-alpha-D-ribose 1-diphosphate + nicotinate + ATP + H2O = nicotinate beta-D-ribonucleotide + ADP + phosphate + diphosphate [RHEA:36163]
  Evidence for the pathway: by sequence model

Sub-pathway: deamido-NAD(+) from nicotinate D-ribonucleotide
Step 1 of 1: Probable nicotinate-nucleotide adenylyltransferase, gene nadD (EcSMS35_0659), UniProt B1LL88, EC 2.7.7.18
  nicotinate beta-D-ribonucleotide + ATP + H(+) = deamido-NAD(+) + diphosphate [RHEA:22860]
  Evidence for the pathway: by sequence model

Sub-pathway: NAD(+) from deamido-NAD(+) (ammonia route)
Step 1 of 1: NH(3)-dependent NAD(+) synthetase, gene nadE (EcSMS35_1451), UniProt B1LDZ1, EC 6.3.1.5
  deamido-NAD(+) + NH4(+) + ATP = AMP + diphosphate + NAD(+) + H(+) [RHEA:21188]
  Function: Catalyzes the ATP-dependent amidation of deamido-NAD to form NAD. Uses ammonia as a nitrogen source.
  Evidence for the pathway: by sequence model

Sub-pathway: quinolinate from iminoaspartate
Step 1 of 1: Quinolinate synthase, gene nadA (EcSMS35_0773), UniProt B1LM42, EC 2.5.1.72
  iminosuccinate + dihydroxyacetone phosphate => quinolinate + phosphate + 2 H2O + H(+) [RHEA:25888]
  Cofactors: [4Fe-4S] cluster
  Location: Cytoplasm
  Function: Catalyzes the condensation of iminoaspartate with dihydroxyacetone phosphate to form quinolinate.
  Evidence for the pathway: by sequence model
